Thymidine (cpd00184) in ModelSEED biochemistry

formula C10H14N2O5, charge 0, mass 242.0; SMILES Cc1cn([C@H]2C[C@H](O)[C@@H](CO)O2)c(=O)[nH]c1=O; InChIKey IQFYYKKMVGJFEH-XLPZGREQSA-N

Synonyms: 1-(2-deoxy-beta-D-erythro-pentofuranosyl)-5-methylpyrimidine-2,4(1H,3H)-dione; 2'-deoxy-5-methyluridine; 2'-deoxythymidine; 2'-thymidine; 5-methyl-2'-deoxyuridine; Deoxythymidine; T; dThd

KEGG C00214; MetaCyc THYMIDINE; ChEBI 17748; BiGG thymd

Formed in:
- H2O + dTMP <=> Phosphate + Thymidine (rxn01145, EC 3.1.3.35, 3.1.3.5)
- H+ [outside] + Thymidine [outside] <=> H+ [inside] + Thymidine [inside] (rxn05200)
- Thymidine [inside] <=> Thymidine [outside] (rxn09299)
- Thymidine [outside] + Na+ [outside] <=> Thymidine [inside] + Na+ [inside] (rxn10892)
- H+ [outside] + Thymidine [third compartment] <=> H+ [inside] + Thymidine [inside] (rxn12457)
- ADP + Thiamine phosphate => ATP + Thymidine (rxn31089)
- H2O + T3P => Phosphate + Thymidine (rxn43982)
- Thymidine [outside] + 2 Na+ [outside] <=> Thymidine [inside] + 2 Na+ [inside] (rxn56808)
- Thymine + Deoxyinosine <=> Thymidine + HYXN (rxn58456)
Consumed in:
- ATP + Thymidine <=> ADP + H+ + dTMP (rxn01143, EC 2.7.1.21)
- ADP + Thymidine <=> AMP + H+ + dTMP (rxn01144, EC 2.7.1.118)
- Phosphate + Thymidine <=> Thymine + deoxyribose-1-phosphate (rxn01146, EC 2.4.2.2, 2.4.2.4)
- AMP + Thymidine <=> Adenosine + dTMP (rxn01147, EC 2.7.1.114)
- Thymidine + Base <=> Thymine + 2-Deoxy-D-ribosyl-base (rxn06247, EC 2.4.2.6)
- Phosphate + Thymidine => Thymine + Ribose 1-phosphate (rxn11260)
- Phosphate + Thymidine <=> Thymine + DEOXY-RIBOSE-1P (rxn27328, EC 2.4.2.4)
- Thymidine + Base <=> Thymine + Deoxynucleoside (rxn39363)